Clip1 (MGI:MGI:1928401)
Organism: Mus musculus
Type: Gene Ontology causal activity model

Annotated activities:
- Clip1 has microtubule binding [direct assay: PMID 11290329]
- Clip1 has microtubule plus-end binding; occurs in fibroblast [direct assay: PMID 16247022]
- Clip1 has microtubule plus-end binding [direct assay: PMID 16148041]
- Clip1 acts causally upstream of or within protein transport into plasma membrane raft [mutant phenotype: PMID 18511518]
- Clip1 has protein binding; input Mapre3 [physical interaction: PMID 16148041]
- Clip1 has protein binding; input Clasp2 [physical interaction: PMID 11290329]
- Clip1 has protein binding; input Clasp1 [physical interaction: PMID 11290329]
- Clip1 has protein binding; input Pafah1b1 [physical interaction: PMID 11940666]
- Clip1 has protein binding; input Mapre2 [physical interaction: PMID 16148041]
- Clip1 has protein binding; input Mapre1 [physical interaction: PMID 16148041]
Other statements:
- Clip1 (located in microtubule cytoskeleton) [direct assay: PMID 11290329]